Kinetic measurements of one enzymatic reaction
Rattus norvegicus: heme oxygenase (EC 1.14.14.18), Hmox1 (P06762). Source: Purification and characterization of the major constitutive form of testicular heme oxygenase. The noninducible isoform (PMID 3525562).
  - forward direction; tissue liver; rate law Michaelis-Menten; pH 7.4, 37 °C; Km(Hematin) 2.4e-07 M, concentration(NADPH) 0.0005 M, concentration(Hematin) 0 to 1.5e-05 M, specific enz. activity 1.777e-06 mol s^-1 g^-1
Rattus norvegicus: heme oxygenase (EC 1.14.14.18), Hmox2 (P23711). Source: Purification and characterization of the major constitutive form of testicular heme oxygenase. The noninducible isoform (PMID 3525562).
  - forward direction; tissue testis; rate law Michaelis-Menten; pH 7.4, 37 °C; specific enz. activity 1.12e-06 mol s^-1 g^-1, Km(Hematin) 4e-07 M, concentration(Hematin) 0 to 1.5e-05 M, concentration(NADPH) 0.0005 M

Reaction: 3 NADPH + 3 O2 + Hematin <-> 3 H2O + 3 NADP+ + Fe2+ + Carbon monoxide + Biliverdin (SABIO-RK)
MetaNetX Reaction: MNXR131744